Organism: Mus musculus
Source: miRTarBase
Content: experimentally tested microRNA to target interactions; genes are those of the organism named

Weak evidence from HITS-CLIP聽, PMID 24038734 (1):
- Vmp1 (vacuole membrane protein 1)

microRNA: hsa-miR-5590-5p
